Reaction catalysed:
- phenylacetyl-CoA + 2 a ubiquinone + H2O = phenylglyoxylyl-CoA + 2 a ubiquinol
Rhea reactions: phenylacetyl-CoA + 2 a ubiquinone + H2O = phenylglyoxylyl-CoA + 2 a ubiquinol (RHEA:15705)

This is EC 1.17.5.1, phenylacetyl-CoA dehydrogenase.
Other names: phenylacetyl-CoA:acceptor oxidoreductase
Class: Oxidoreductases (EC 1.-.-.-) > Acting on CH or CH2 groups (EC 1.17.-.-) > With a quinone or similar compound as acceptor (EC 1.17.5.-)
Comments:
- The enzyme is specific for phenylacetyl-CoA as substrate.
- Phenylacetate, acetyl-CoA, benzoyl-CoA, propanoyl-CoA, crotonyl-CoA, succinyl-CoA and 3-hydroxybenzoyl-CoA cannot act as substrates.
- The oxygen atom introduced into the product, phenylglyoxylyl-CoA, is derived from water and not molecular oxygen.
- Duroquinone, menaquinone and 2,6-dichlorophenolindophenol (DCPIP) can act as acceptor, but the likely physiological acceptor is ubiquinone.
- A second enzyme, EC 3.1.2.25 converts the phenylglyoxylyl-CoA formed into phenylglyoxylate.
